Bordbar2011_TissueSpecific-Adipocyte_MetabolicNetwork (BioModels MODEL1111070000): Glycerophospholipid Metabolism
Organism: Homo sapiens
4 reactions and 6 genes.

1. cardiolipin synthase, mitochondrial adipocyte (CLSm_Hsa_Adp)
   0.001 CDPdiacylglycerol, human adipocyte + 0.001 phosphatidylglycerol, human adipocyte => 0.001 cardiolipin, adipocyte + CMP + H+  (mitochondrion)

2. glycerol kinase (GLYK), EC 2.7.1.30
   ATP + Glycerol => ADP + sn-Glycerol 3-phosphate + H+  (cytoplasm)
   Genes: NM_203391.1 or NM_000167.3 or NM_033214.2

3. glycerol-3-phosphate dehydrogenase (NAD) (G3PD1), EC 1.1.1.8, 1.1.1.94
   sn-Glycerol 3-phosphate + NAD+ <=> Dihydroxyacetone phosphate + H+ + NADH  (cytoplasm)
   Genes: NM_005276.2

4. glycerol-3-phosphate dehydrogenase (FAD), mitochondrial (G3PDcm)
   sn-Glycerol 3-phosphate [cytoplasm] + FAD [mitochondrion] => Dihydroxyacetone phosphate [cytoplasm] + FADH2 [mitochondrion]
   Genes: NM_000408.2 or NM_001083112.1

Genes: NM_005276.2, NM_000408.2, NM_001083112.1, NM_203391.1, NM_000167.3, NM_033214.2